CMP-3-deoxy-D-manno-octulosonate biosynthesis in Rickettsia prowazekii (strain Madrid E)

Class: Nucleotide-sugar biosynthesis

Sub-pathway: CMP-3-deoxy-D-manno-octulosonate from 3-deoxy-D-manno-octulosonate and CTP
Step 1 of 1: 3-deoxy-manno-octulosonate cytidylyltransferase, gene kdsB (RP379), UniProt Q9ZDF0, EC 2.7.7.38
  3-deoxy-alpha-D-manno-oct-2-ulosonate + CTP = CMP-3-deoxy-beta-D-manno-octulosonate + diphosphate [RHEA:23448]
  Location: Cytoplasm
  Evidence for the pathway: by sequence model
